Pathway figure: Emerging Treatment Mechanisms for Depression: Focus on Glutamate and Synaptic Plasticity
Paper: Emerging Treatment Mechanisms for Depression: Focus on Glutamate and Synaptic Plasticity. Danielle M. Gerhard, et al. Drug Discov Today. ;21(3):454-464. PMC4803609, F1

Caption: Prolonged stress and depression is known to cause atrophy of spine and synapses in brain regions implicated in depression, notably the prefrontal cortex and hippocampus. Preclinical studies suggest that this is a result of reduced production and release of brain derived neurotrophic factor (BDNF). Rapid acting antidepressants (eg, ketamine and scopolamine) reverse these stress-induced deficits by inducing a cascade of glutamate neurotransmitter signaling events. (1) Ketamine is thought to act via blockade of N-methyl-D-aspartate (NMDA) receptors located on inhibitory λ-aminobutyric acid (GABA)-ergic neurons. (2) This causes disinhibition of the pyramidal cells, resulting in a burst of glutamate transmission. (3) Increased glutamate release activates α-amino-3-hydroxy-5-methyl-4-isoxazolepropionic acid (AMPA) receptors, resulting in depolarization and calcium influx. (4) Depolarization of the cell induces release of BDNF and activation of the mammalian target of rapamycin complex 1 (mTORC1) signaling pathway. (5) Stimulation of mTORC1 increases the synthesis of synaptic proteins that results in increased number and function of spine synapses.
